# 4,4'-Dichlorobiphenyl
KEGG compound C14248
Also called: PCB 15

## Properties
* Formula: C12H8Cl2
* Exact mass: 222.0003
* Mol weight: 223.0979

## Cross-references
* CAS: 2050-68-2
* PubChem: 7847058
* ChEBI: 34364
* NIKKAJI: J7.868I
